BigR regulon
Xylella fastidiosa 9a5c, CollecTF

Regulator gene: Q9PFB1

Repressed targets (5):
Operon XF0768 to XF0764
  - XF0768: site AATATATATTATTATATATTG at NC_002488.3:720560-720580, DNAse footprinting, EMSA, GFP Promoter Fusion, Multiple sequence alignment (MSA), PMID 17586627
  - XF0767
  - XF0766
  - XF0765
  - XF0764
